Curated chemical-gene interactions, Comparative Toxicogenomics Database
Organism: Salvelinus alpinus

The compound binds to protein:
- SHBG (PMID 15556074)

Interactions in context:
- the compound inhibits the reaction [Estradiol binds to SHBG protein] (PMID 15556074)

Compound: 4-tert-octylphenol (MeSH C105260)
